GLUCOSYL-GLYCOGENIN (cpd27108) in ModelSEED biochemistry

formula C15H20NO7R2, charge 1; SMILES *[NH2+][C@@H](Cc1ccc(O[C@H]2O[C@H](CO)[C@@H](O)[C@H](O)[C@H]2O)cc1)C(*)=O

Synonyms: alpha-D-glucosyl-L-tyrosyl residue; an alpha-D-glucosyl-[glycogenin]

MetaCyc GLUCOSYL-GLYCOGENIN; ChEBI 140573

Formed in:
- GLYCOGENIN + UDP-GLUCOSE <=> UDP + H+ + GLUCOSYL-GLYCOGENIN (rxn19861, EC 2.4.1.186)
Consumed in:
- GLUCOSYL-GLYCOGENIN + UDP-GLUCOSE <=> UDP + H+ + (1,4-alpha-D-glucosyl)n-glucosyl glucogenin (rxn24364, EC 2.4.1.186)
- UDP-glucose + GLUCOSYL-GLYCOGENIN <=> UDP + H+ + (1,4-alpha-D-glucosyl)n-glucosyl glucogenin (rxn45282)